EC 1.1.99.B3: glucooligosaccharide oxidase (BRENDA) (part 2 of 2)

Vuong, T.V.; Vesterinen, A.H.; Foumani, M.; Juvonen, M.; Seppaelae, J.; Tenkanen, M.; Master, E.R. Xylo- and cello-oligosaccharide oxidation by gluco-oligosaccharide oxidase from Sarocladium strictum and variants with reduced substrate inhibition (2013), Biotechnol. Biofuels, 6, 148.
Organisms: Sarocladium strictum, Sarocladium strictum CBS 346.70
Variants: A38V (the mutation significantly increases the kcat and catalytic efficiency of the enzyme on oligosaccharides compared to the wild type enzyme) [Sarocladium strictum]; A38V/S388N (the mutation increases the kcat and catalytic efficiency of the enzyme on oligosaccharides compared to the wild type enzyme) [Sarocladium strictum]; E247A (the mutation decreases the kcat and catalytic efficiency of the enzyme on oligosaccharides compared to the wild type enzyme) [Sarocladium strictum]; Q353A (the mutation decreases the kcat and catalytic efficiency of the enzyme on oligosaccharides compared to the wild type enzyme) [Sarocladium strictum]; Q353N (the mutation decreases the kcat and catalytic efficiency of the enzyme on oligosaccharides compared to the wild type enzyme) [Sarocladium strictum]; Q384A (the mutation decreases the kcat and catalytic efficiency of the enzyme on oligosaccharides compared to the wild type enzyme) [Sarocladium strictum]; Q384N (the mutation decreases the kcat and catalytic efficiency of the enzyme on oligosaccharides compared to the wild type enzyme) [Sarocladium strictum]; W351A (the mutation decreases the kcat and catalytic efficiency of the enzyme on oligosaccharides compared to the wild type enzyme) [Sarocladium strictum]; W351A (the mutation increases Km values by up to 2 orders of magnitude while also increasing kcat up to 3fold on cello- and xylo-oligosaccharides and showing no substrate inhibition compared to the wild type enzyme) [Sarocladium strictum]; Y72A (the mutation decreases the kcat and catalytic efficiency of the enzyme on oligosaccharides compared to the wild type enzyme) [Sarocladium strictum]; Y72F (the mutation decreases the kcat and catalytic efficiency of the enzyme on oligosaccharides compared to the wild type enzyme) [Sarocladium strictum]
Names used: gluco-oligosaccharide oxidase [Sarocladium strictum]; GOOX [Sarocladium strictum]

Foumani, M.; Vuong, T.V.; MacCormick, B.; Master, E.R. Enhanced polysaccharide binding and activity on linear beta-glucans through addition of carbohydrate-binding modules to either terminus of a glucooligosaccharide oxidase (2015), PLoS ONE, 10, e0125398.
Organisms: Sarocladium strictum, Sarocladium strictum CBS 346.70
Protein: D7PF15 [Sarocladium strictum, Sarocladium strictum CBS 346.70]
Substrates and products: Avicel + O2 -> ? [Sarocladium strictum, Sarocladium strictum CBS 346.70]; beta-(1->3,1->4)-glucan + O2 -> ? [Sarocladium strictum, Sarocladium strictum CBS 346.70]; carboxymethyl cellulose + O2 -> ? [Sarocladium strictum, Sarocladium strictum CBS 346.70]; cellotetraose + O2 -> cellotetraono-1,5-lactone + H2O2 [Sarocladium strictum, Sarocladium strictum CBS 346.70]; cellulose + O2 -> ? [Sarocladium strictum, Sarocladium strictum CBS 346.70]; glucomannan + O2 -> ? [Sarocladium strictum]; xyloglucan + O2 -> ? [Sarocladium strictum]
KM: 0.07 mM for cellotetraose (wild type enzyme, at pH 8.0 and 37°C) [Sarocladium strictum]
kcat: 4.17 s-1 for cellotetraose (wild type enzyme, at pH 8.0 and 37°C) [Sarocladium strictum]
kcat/KM: 56.7 mM-1 s-1 for cellotetraose (wild type enzyme, at pH 8.0 and 37°C) [Sarocladium strictum]
Cloning: expressed as fusion protein with carbohydrate binding modules CBM3, CBM11, and CBM44 from Clostridium thermocellum in Pichia pastoris GS115 cells [Sarocladium strictum]
Purification: Ni-NTA resin column chromatography [Sarocladium strictum]
Names used: GOOX [Sarocladium strictum]

Vuong, T.V.; Master, E.R. Fusion of a xylan-binding module to gluco-oligosaccharide oxidase increases activity and promotes stable immobilization (2014), PLoS ONE, 9, e95170.
Organisms: Sarocladium strictum, Sarocladium strictum CBS 346.70
Protein: D7PF15 [Sarocladium strictum, Sarocladium strictum CBS 346.70]
Substrates and products: cellobiose + O2 -> cellobiono-1,5-lactone + H2O2 [Sarocladium strictum, Sarocladium strictum CBS 346.70]; cellohexaose + O2 -> cellohexaono-1,5-lactone + H2O2 [Sarocladium strictum, Sarocladium strictum CBS 346.70]; cellopentaose + O2 -> cellopentaono-1,5-lactone + H2O2 [Sarocladium strictum, Sarocladium strictum CBS 346.70]; cellotriose + O2 -> cellotriono-1,5-lactone + H2O2 [Sarocladium strictum, Sarocladium strictum CBS 346.70]; D-glucose + O2 -> D-glucono-1,5-lactone + H2O2 [Sarocladium strictum, Sarocladium strictum CBS 346.70]; D-xylose + O2 -> D-xylono-1,5-lactone + H2O2 [Sarocladium strictum]; debranched soluble oat spelt xylan + acceptor -> ? [Sarocladium strictum]; soluble oat spelt xylan + acceptor -> ? [Sarocladium strictum]; xylobiose + O2 -> xylobiono-1,5-lactone + H2O2 (highest activity) [Sarocladium strictum]; xylohexaose + O2 -> xylohexaono-1,5-lactone + H2O2 [Sarocladium strictum]; xylopentaose + O2 -> xylopentaono-1,5-lactone + H2O2 [Sarocladium strictum]; xylotriose + O2 -> xylotriono-1,5-lactone + H2O2 [Sarocladium strictum]
Post-translational modification: glycoprotein [Sarocladium strictum]
Subunits: x * 76000, calculated from amino acid sequence [Sarocladium strictum]
Molecular weight: 76000 Da [Sarocladium strictum]
Stability: the presence of the xylan-binding module CBM22A of Clostridium thermocellum fused to the N-terminal of the enzyme increases its catalytic activity on mono- and oligo-saccharides by 2-3fold while not affecting binding affinity to these substrates, does not alter the thermostability of the enzyme or reduces substrate inhibition [Sarocladium strictum]
Cloning: expressed in Pichia pastoris strain KM71H [Sarocladium strictum]
Purification: Ni-NTA resin column chromatography [Sarocladium strictum]
Names used: gluco-oligosaccharide oxidase [Sarocladium strictum]; GOOX-VN [Sarocladium strictum]

Vuong, T.V.; Foumani, M.; MacCormick, B.; Kwan, R.; Master, E.R. Direct comparison of gluco-oligosaccharide oxidase variants and glucose oxidase: substrate range and H2O2 stability (2016), Sci. Rep., 6, 37356.
Organisms: Sarocladium strictum
Protein: D7PF15
Substrates and products: arabinoxylan + O2 -> ?; beech wood xylan + O2 -> ?; cellobiose + O2 -> cellobiono-1,5-lactone + H2O2; cellotriose + O2 -> cellotriono-1,5-lactone + H2O2; D-glucose + O2 -> D-glucono-1,5-lactone + H2O2; D-xylose + O2 -> D-xylono-1,5-lactone + H2O2; maltose + O2 -> maltono-1,5-lactone + H2O2; propoxylated wheat bran hemicellulose + O2 -> ?; wheat bran hemicellulose + O2 -> ?; xylobiose + O2 -> xylobiono-1,5-lactone + H2O2 (highest activity); xylotriose + O2 -> xylotriono-1,5-lactone + H2O2
Inhibitors (-): H2O2 (about 40% inhibition at 200 mM)
KM: 0.25 mM for cellobiose (mutant enzyme Y300A, at pH 8.0 and 37°C); 0.25 mM for cellotriose (mutant enzyme Y300A, at pH 8.0 and 37°C); 3.15 mM for xylotriose (mutant enzyme Y300A, at pH 8.0 and 37°C); 5.11 mM for xylobiose (mutant enzyme Y300A, at pH 8.0 and 37°C); 8.1 mM for D-glucose (mutant enzyme Y300A, at pH 8.0 and 37°C); 51.8 mM for D-xylose (mutant enzyme Y300A, at pH 8.0 and 37°C)
kcat: 11.2 s-1 for cellotriose (mutant enzyme Y300A, at pH 8.0 and 37°C); 11.3 s-1 for D-xylose (mutant enzyme Y300A, at pH 8.0 and 37°C); 13.2 s-1 for D-glucose (mutant enzyme Y300A, at pH 8.0 and 37°C); 13.3 s-1 for xylobiose (mutant enzyme Y300A, at pH 8.0 and 37°C); 13.7 s-1 for cellobiose (mutant enzyme Y300A, at pH 8.0 and 37°C); 13.9 s-1 for xylotriose (mutant enzyme Y300A, at pH 8.0 and 37°C)
kcat/KM: 0.22 mM-1 s-1 for D-xylose (mutant enzyme Y300A, at pH 8.0 and 37°C); 1.6 mM-1 s-1 for D-glucose (mutant enzyme Y300A, at pH 8.0 and 37°C); 2.6 mM-1 s-1 for xylobiose (mutant enzyme Y300A, at pH 8.0 and 37°C); 4.3 mM-1 s-1 for xylotriose (mutant enzyme Y300A, at pH 8.0 and 37°C); 45 mM-1 s-1 for cellotriose (mutant enzyme Y300A, at pH 8.0 and 37°C); 56.7 mM-1 s-1 for cellobiose (mutant enzyme Y300A, at pH 8.0 and 37°C)
Variants: Y300A (the variant shows broader substrate range and higher H2O2 stability and specifically exhibits up to 40times higher activity on all tested sugars except D-glucose compared to the wild type enzyme)
Cloning: expressed in Pichia pastoris KM71H
Purification: Ni-NTA resin column chromatography
Names used: gluco-oligosaccharide oxidase; GOOX

Vuong, T.V.; Foumani, M.; MacCormick, B.; Kwan, R.; Master, E.R. Direct comparison of gluco-oligosaccharide oxidase variants and glucose oxidase substrate range and H2O2 stability (2016), Sci. Rep., 6, 37356 .
Organisms: Sarocladium strictum
Protein: gluO (Q6PW77)
Substrates and products: cellobiose + O2 -> ? + H2O2 (preferred substrate); cellohexaose + O2 -> Glc-beta-(1->4)-Glc-beta-(1->4)-Glc-beta-(1->4)-Glc-beta-(1->4)-Glc-beta-(1->4)-D-glucono-1,5-lactone + H2O2; cellopentaose + O2 -> Glc-beta-(1->4)-Glc-beta-(1->4)-Glc-beta-(1->4)-Glc-beta-(1->4)-D-glucono-1,5-lactone + H2O2; cellotetraose + O2 -> Glc-beta-(1->4)-Glc-beta-(1->4)-Glc-beta-(1->4)-D-glucono-1,5-lactone + H2O2; cellotriose + O2 -> Glc-beta-(1->4)-Glc-beta-(1->4)-D-glucono-1,5-lactone + H2O2; D-glucose + O2 -> D-glucono-1,5-lactone + H2O2; D-xylose + O2 -> D-xylono-1,5-lactone + H2O2; maltose + O2 -> 4-O-alpha-D-glucopyranosyl-D-glucono-1,5-lactone + H2O2; enzyme GOOX oxidizes the anomeric carbon of carbohydrate substrates through an FAD reduction mechanism. The enzyme displays a comparatively broad substrate profile, ranging from D-xylose, and galactose, to malto-, cello- and xylooligosaccharides. GOOX oxidizes oligosaccharides more effectively than monosaccharides; xylobiose + O2 -> xyl-beta-(1->4)-D-xylono-1,5-lactone + H2O2; xylohexaose + O2 -> D-Xyl-beta-(1->4)-D-Xyl-beta-(1->4)-D-Xyl-beta-(1->4)-D-Xyl-beta-(1->4)-D-Xyl-beta-(1->4)-D-xylono-1,5-lactone + H2O2; xylooligosaccharide + O2 -> ? + H2O2; xylopentaose + O2 -> D-Xyl-beta-(1->4)-D-Xyl-beta-(1->4)-D-Xyl-beta-(1->4)-D-Xyl-beta-(1->4)-D-xylono-1,5-lactone + H2O2; xylotriose + O2 -> xyl-beta-(1->4)-xyl-beta-(1->4)-D-xylono-1,5-lactone + H2O2
Cofactors: FAD (the FAD cofactor is bi-covalently linked through cysteine and histidine residues)
Inhibitors (-): mutants Y300D and CtCBM22A_Y300A GOOX variants show no H2O2 inactivation on cellobiose
KM: 0.21 mM for cellotriose (pH 8.0, 37°C, recombinant mutant CtCBM22A_Y300A); 0.25 mM for cellobiose (pH 8.0, 37°C, recombinant mutant CtCBM22A_Y300A); 0.25 mM for cellobiose (pH 8.0, 37°C, recombinant mutant Y300A); 0.25 mM for cellotriose (pH 8.0, 37°C, recombinant mutant Y300A); 0.3 mM for cellopentaose (pH 8.0, 37°C, recombinant mutant CtCBM22A_Y300A); 0.31 mM for cellohexaose (pH 8.0, 37°C, recombinant mutant CtCBM22A_Y300A); 3 mM for xylohexaose (pH 8.0, 37°C, recombinant mutant CtCBM22A_Y300A); 3.15 mM for xylotriose (pH 8.0, 37°C, recombinant mutant Y300A); 4.49 mM for xylopentaose (pH 8.0, 37°C, recombinant mutant CtCBM22A_Y300A); 4.57 mM for xylotriose (pH 8.0, 37°C, recombinant mutant CtCBM22A_Y300A); 5.11 mM for xylobiose (pH 8.0, 37°C, recombinant mutant Y300A); 5.4 mM for D-glucose (pH 8.0, 37°C, recombinant mutant CtCBM22A_Y300A); 5.84 mM for xylobiose (pH 8.0, 37°C, recombinant mutant CtCBM22A_Y300A); 8.1 mM for D-glucose (pH 8.0, 37°C, recombinant mutant Y300A); 37 mM for D-xylose (pH 8.0, 37°C, recombinant mutant CtCBM22A_Y300A); 51.8 mM for D-xylose (pH 8.0, 37°C, recombinant mutant Y300A)
kcat: 11.17 s-1 for cellotriose (pH 8.0, 37°C, recombinant mutant Y300A); 11.33 s-1 for D-xylose (pH 8.0, 37°C, recombinant mutant Y300A); 13.22 s-1 for D-glucose (pH 8.0, 37°C, recombinant mutant Y300A); 13.28 s-1 for xylobiose (pH 8.0, 37°C, recombinant mutant Y300A); 13.72 s-1 for cellobiose (pH 8.0, 37°C, recombinant mutant Y300A); 13.87 s-1 for xylotriose (pH 8.0, 37°C, recombinant mutant Y300A); 15.68 s-1 for D-glucose (pH 8.0, 37°C, recombinant mutant CtCBM22A_Y300A); 16.25 s-1 for D-xylose (pH 8.0, 37°C, recombinant mutant CtCBM22A_Y300A); 16.33 s-1 for cellobiose (pH 8.0, 37°C, recombinant mutant CtCBM22A_Y300A); 16.5 s-1 for cellohexaose (pH 8.0, 37°C, recombinant mutant CtCBM22A_Y300A); 17.43 s-1 for xylohexaose (pH 8.0, 37°C, recombinant mutant CtCBM22A_Y300A); 18.33 s-1 for cellopentaose (pH 8.0, 37°C, recombinant mutant CtCBM22A_Y300A); 18.67 s-1 for cellotriose (pH 8.0, 37°C, recombinant mutant CtCBM22A_Y300A); 19.67 s-1 for xylotriose (pH 8.0, 37°C, recombinant mutant CtCBM22A_Y300A); 19.72 s-1 for xylobiose (pH 8.0, 37°C, recombinant mutant CtCBM22A_Y300A); 26.17 s-1 for xylopentaose (pH 8.0, 37°C, recombinant mutant CtCBM22A_Y300A)
kcat/KM: 0.25 mM-1 s-1 for cellobiose (pH 8.0, 37°C, recombinant mutant Y300A); 0.25 mM-1 s-1 for cellotriose (pH 8.0, 37°C, recombinant mutant Y300A); 0.45 mM-1 s-1 for D-xylose (pH 8.0, 37°C, recombinant enzyme mutant); 2.883 mM-1 s-1 for D-glucose (pH 8.0, 37°C, recombinant enzyme mutant); 3.15 mM-1 s-1 for xylotriose (pH 8.0, 37°C, recombinant mutant Y300A); 5.11 mM-1 s-1 for xylobiose (pH 8.0, 37°C, recombinant mutant Y300A); 8.1 mM-1 s-1 for D-glucose (pH 8.0, 37°C, recombinant mutant Y300A); 51.8 mM-1 s-1 for D-xylose (pH 8.0, 37°C, recombinant mutant Y300A)
Function: malfunction (comparison of the substrate profile and H2O2 inactivation of the wild-type glucose oxidase, EC 1.1.3.4, and the Y300A mutant variant of GOOX, the mutant shows a comparatively broad substrate range along with reduced substrate inhibition compared to glucose oxidase, overview); open active site of GOOX compared to glucose oxidase
Variants: Y300A (the mutant variant of gluco-oligosaccharide oxidase (GOOX) from Sarocladium strictum shows a broader substrate range and higher H2O2 stability compared to the wild-type enzyme. The mutant Y300A exhibits up to 40times higher activity on all tested sugars except glucose, compared to wild-type. Fusion of the Y300A variant to a family 22 carbohydrate binding module from Clostridium thermocellum (CtCBM22A) nearly doubles its catalytic efficiency on glucose, while retaining significant activity on oligosaccharides. In the presence of 200 mM of H2O2, the recombinant CtCBM22A_Y300A retains 80% of activity on glucose and 100% of activity on cellobiose, the preferred substrate for this enzyme, while the wild-type enzyme retains 60% activity on D-glucose under the same conditions. GOOX variants appear to undergo a different mechanism of inactivation, as a loss of histidine instead of methionine is observed after H2O2 incubation. The addition of CtCBM22A also promotes functional binding of the fusion enzyme to xylan, facilitating its simultaneous purification and immobilization using edible oat spelt xylan, which might benefit the usage of this enzyme preparation in food and baking applications. The presence of CtCBM22A also permits enzyme binding to oat spelt xylans, facilitating simultaneous purification and immobilization of the enzyme, and ancillary fibre enrichment in potential food applications)
pH optimum: 8 (assay at)
Temperature optimum: 37 °C (assay at)
Cloning: recombinant expression of His-tagged mutant enzyme in Pichia pastoris strain KM71H
Names used: gluco-oligosaccharide oxidase; GOOX